ist1 (ZFIN:ZDB-GENE-030131-179)
Organism: Danio rerio
Type: Gene Ontology causal activity model

Annotated activities:
- ist1 acts causally upstream of or within endosome organization [mutant phenotype: PMID 23897888]
- ist1 acts causally upstream of or within axon extension [mutant phenotype: PMID 23897888]
- ist1 has no recorded molecular function [no data found: GO_REF:0000015]